A compound

Properties
* Formula: C6H5ClO2
* Exact mass: 143.9978
* Mol weight: 144.55

Reactions
* this compound + Oxygen <=> 3-Chloro-cis,cis-muconate (R04258, EC 1.13.11.1)
* this compound + Oxygen <=> 5-Chloro-2-hydroxymuconic semialdehyde (R05406, EC 1.13.11.2)
* 4-Chlorophenol + Oxygen + NADPH + H+ <=> this compound + NADP+ + H2O (R05441, EC 1.14.13.20)
* 4-Chloroaniline + Oxygen + 2 H+ <=> this compound + Ammonia (R07793, EC 1.14.-.-)

Pathways
* Chlorocyclohexane and chlorobenzene degradation (map00361)
* Metabolic pathways (map01100)
* Microbial metabolism in diverse environments (map01120)
* Degradation of aromatic compounds (map01220)

The compound described above: 4-Chlorocatechol
KEGG compound C02375

Cross-references
* CAS: 2138-22-9
* PubChem: 5417
* ChEBI: 27772
* PDB-CCD: 4CL[PDBj]
* J-GLOBAL: J1.798A
